HAS1 (SGD:S000004903)
Organism: Saccharomyces cerevisiae S288C
Type: Gene Ontology causal activity model

Annotated activities:
- HAS1 has ATP-dependent activity, acting on RNA [direct assay: PMID 15718299]
- HAS1 has RNA binding [direct assay: PMID 15718299]
- HAS1 has RNA helicase activity [direct assay: PMID 15718299]
- HAS1 acts in ribosomal small subunit biogenesis [mutant phenotype: PMID 15049817]
- HAS1 acts in maturation of SSU-rRNA from tricistronic rRNA transcript (SSU-rRNA, 5.8S rRNA, LSU-rRNA) [mutant phenotype: PMID 15049817]
- HAS1 acts in snoRNA release from pre-rRNA [mutant phenotype: PMID 16908538]
- HAS1 acts in rRNA processing [mutant phenotype: PMID 15242642]
- HAS1 acts in ribosomal large subunit biogenesis [mutant phenotype: PMID 23788678]
- HAS1 acts in maturation of LSU-rRNA from tricistronic rRNA transcript (SSU-rRNA, 5.8S rRNA, LSU-rRNA) [mutant phenotype: PMID 23788678]
Other statements:
- HAS1 (located in nuclear envelope) [direct assay: PMID 10684247]
- HAS1 (located in nucleolus) [direct assay: PMID 10684247]
- HAS1 (part of 90S preribosome) [high throughput direct assay: PMID 12150911]
- HAS1 (part of preribosome, large subunit precursor) [direct assay: PMID 11583614]